Organism: Homo sapiens

Complexes listed under this subunit:
[this subunit] x4 [PDB; PDB:4v0h]

Subunit: MBLAC1